# Codeine sulfate (USP)
KEGG drug D03580
Also called: Codeine sulfate trihydrate

Properties
- Formula: (C18H21NO3)2. H2SO4. 3H2O
- Exact mass: 750.3034
- Mol weight: 750.85

Efficacy
- Analgesic (narcotic), Antitussive, Opioid receptor agonist

Targets
- OPRM1

Pathways of the targets
- Neuroactive ligand-receptor interaction (hsa04080)

Metabolism
- Enzyme: UGT2B7, UGT2B4; CYP3A4, CYP2D6

Class
- Neuropsychiatric agent
- DG01564  Opioid receptor agonist
- DG01563  mu-Opioid receptor agonist
- Analgesic
- DG01984  Opioid analgesics
- Metabolizing enzyme substrate
- DG01644  CYP2D6 substrate
- DG01633  CYP3A/CYP3A4 substrate
- DG02913  CYP3A4 substrate
- DG02924  UGT substrate
- DG03189  UGT2B4 substrate
- DG03190  UGT2B7 substrate

Classification
- Anatomical Therapeutic Chemical (ATC) classification > R RESPIRATORY SYSTEM > R05 COUGH AND COLD PREPARATIONS > R05D COUGH SUPPRESSANTS, EXCL. COMBINATIONS WITH EXPECTORANTS > R05DA Opium alkaloids and derivatives > R05DA04 Codeine
- USP drug classification > Analgesics > Opioid Analgesics, Short-acting > Codeine
- Drug groups > Neuropsychiatric agent > DG01564  Opioid receptor agonist > DG01563  mu-Opioid receptor agonist > DG01076  Codeine
- Drug groups > Analgesic > DG01984  Opioid analgesics > DG01076  Codeine
- Drug groups > Metabolizing enzyme substrate > DG01644  CYP2D6 substrate > DG01076  Codeine
- Drug groups > Metabolizing enzyme substrate > DG01633  CYP3A/CYP3A4 substrate > DG02913  CYP3A4 substrate > DG01076  Codeine
- Drug groups > Metabolizing enzyme substrate > DG02924  UGT substrate > DG03189  UGT2B4 substrate > DG01076  Codeine
- Drug groups > Metabolizing enzyme substrate > DG02924  UGT substrate > DG03190  UGT2B7 substrate > DG01076  Codeine
- Target-based classification of drugs > G Protein-coupled receptors > Rhodopsin family > Opioid > OPRM1
- Drug metabolizing enzymes and transporters [br08309.html] > Drug metabolizing enzymes
- Pharmacogenomic biomarkers [br08341.html] > Polymorphisms and mutations affecting drug response

Comment
- Opium alkaloid
- Active form of prodrug: Morphine
- ATC code: R05DA04
- Chemical structure group: DG01076
- Product (DG01076): D02101<JP> D03580<US>

Cross-references
- CAS: 6854-40-6
- PubChem: 47205864
- LigandBox: D03580
